Flavonoid biosynthesis in Citrus sinensis (Sweet orange) (Citrus aurantium var. sinensis)

Class: Secondary metabolite biosynthesis

Member: Chalcone--flavanone isomerase, gene CHI, UniProt Q9ZWR1, EC 5.5.1.6
  a chalcone = a flavanone.
  Function: Catalyzes the intramolecular cyclization of bicyclic chalcones into tricyclic (S)-flavanones. Responsible for the isomerization of 4,2',4',6'-tetrahydroxychalcone (also termed chalcone) into naringenin (By similarity).
Member: Chalcone synthase 1, gene CHS1, UniProt Q9XJ58, EC 2.3.1.74
  (E)-4-coumaroyl-CoA + 3 malonyl-CoA + 3 H(+) = 2',4,4',6'-tetrahydroxychalcone + 3 CO2 + 4 CoA [RHEA:11128]
Member: Chalcone synthase 2, gene CHS2, UniProt Q9XJ57, EC 2.3.1.74
  (E)-4-coumaroyl-CoA + 3 malonyl-CoA + 3 H(+) = 2',4,4',6'-tetrahydroxychalcone + 3 CO2 + 4 CoA [RHEA:11128]
  Function: The primary product of this enzyme is 4,2',4',6'-tetrahydroxychalcone (also termed naringenin-chalcone or chalcone) which can under specific conditions spontaneously isomerize into naringenin.
